Pathway figure: TNF- A–inducible genes that were specifically downregulated after DC treatment but not by C95 curcumin: the cell-adhesion pathway
Paper: Neuroprotective and Antiinflammatory Properties of a Novel Demethylated Curcuminoid. Savita Khanna, et al. Antioxid Redox Signal. 2009 Mar;11(3):449-468. PMC2787730, F12
Text mining of the figure suggests these Homo sapiens genes: APC, OCLN, CD58, CD28, ITGAL, JAM2, ITGB2, CTLA4, ITGAM, ICAM2, ESAM, TH, CD4, CDH5, ITGA4, ITGB1, CD99, VCAM1, ITGB7, CD2, SELL, ICOS, CD40, SELP, ALCAM, CD6, GLG1, SELE, PECAM1, CD226, ICAM1, ICAM3, PVR, PTPRC, CD22, SPN
Text mining of the figure suggests these Mus musculus genes: Apc, Ocln, Cd28, Itgal, Jam2, Itgb2, Ctla4, Jam3, Itgam, Icam2, Esam, tor, Th, Cd4, Cdh5, Itga4, Itgb1, Cd99, te, Vcam1, Itgb7, Cd2, Sell, Icos, Cd40, Selp, Alcam, Cd6, Glg1, Sele, Cd226, Icam1, Pvr, Ptprc, Cd22, Spn

Caption: TNF- α–inducible genes that were specifically downregulated after DC treatment but not by C95 curcumin: the cell-adhesion pathway. The genes shown in cluster were subjected to functional analysis by using DAVID (NIAID, NIH). One of the major known pathways (KEGG) identified in this category was the cell-adhesion pathway. The gene candidates that were differentially expressed in response to DC are marked with asterisks. DAVID, Database for Annotation, Visualization, and Integrated Discovery; KEGG, Kyoto Encyclopedia of Genes and Genomes. (For interpretation of the references to color in this figure legend, the reader is referred to the web version of this article at www.liebertonline.com/ars).
